Reaction: 1-16:0-2-lysophosphatidylcholine + (4Z,7Z,10Z,13Z,16Z,19Z)-docosahexaenoate = Phosphatidylcholine(16:0/22:6(4Z,7Z,10Z,13Z,16Z,19Z)) + H2O
Not balanced or not checked.

The same reaction in each source database:
- BiGG: H+ + Cervonic acid, C22:6 n-3 + 1-16:0-2-lysophosphatidylcholine = H2O H2O + Phosphatidylcholine(16:0/22:6(4Z,7Z,10Z,13Z,16Z,19Z))

Names: Phospholipase A2 (16:0/22:6(4Z,7Z,10Z,13Z,16Z,19Z)) (phosphatidylcholine)

Source identifiers: BiGG PLA2PC_PALM_DHA_c
MetaNetX MNXR160922
